2-[(L-alanin-3-ylcarbamoyl)methyl]-2-hydroxybutanedioate decarboxylase
Rhea reaction RHEA:59120

Enzyme classification: EC 4.1.1.117, 2-[(L-alanin-3-ylcarbamoyl)methyl]-2-hydroxybutanedioate decarboxylase
Equation: 2-[(L-alanin-3-ylcarbamoyl)methyl]-2-hydroxybutanedioate + H(+) = 2-[(2-aminoethylcarbamoyl)methyl]-2-hydroxybutanedioate + CO2
Left side:
- 2-[(L-alanin-3-ylcarbamoyl)methyl]-2-hydroxybutanedioate [2-[(L-alanin-3-ylcarbamoyl)methyl]-2-hydroxybutanedioate(2−)]: CHEBI:142969; formula C9H12N2O8, charge -2; SMILES [NH3+][C@@H](CNC(=O)C[C@](O)(CC(=O)[O-])C(=O)[O-])C(=O)[O-]
- H(+) [hydron]: CHEBI:15378; formula H, charge 1; SMILES [H+]
Right side:
- 2-[(2-aminoethylcarbamoyl)methyl]-2-hydroxybutanedioate: CHEBI:142970; formula C8H13N2O6, charge -1; SMILES [NH3+]CCNC(=O)C[C@](O)(CC(=O)[O-])C(=O)[O-]
- CO2 [carbon dioxide]: CHEBI:16526; formula CO2, charge 0; SMILES O=C=O
Reaction SMILES (left to right): [NH3+][C@@H](CNC(=O)C[C@](O)(CC(=O)[O-])C(=O)[O-])C(=O)[O-].[H+]>>[NH3+]CCNC(=O)C[C@](O)(CC(=O)[O-])C(=O)[O-].O=C=O
Status: approved, chemically balanced.
Cross-references: MetaCyc RXN-19821

Enzymes curated in Swiss-Prot (1 proteins, 1 organisms):
- Staphylococcus aureus (strain NCTC 8325 / PS 47): sbnH, 2-[(L-alanin-3-ylcarbamoyl)methyl]-2-hydroxybutanedioate decarboxylase (Q2G1M6; physiological direction left-to-right; experimental; PMID:19775248)

Literature: PMID:19775248
